Pathway figure: Short Chain Fatty Acid Acetate Increases TNFAlpha-Induced MCP-1 Production in Monocytic Cells via ACSL1/MAPK/NFKB Axis
Paper: Short Chain Fatty Acid Acetate Increases TNFα-Induced MCP-1 Production in Monocytic Cells via ACSL1/MAPK/NF-κB Axis. Areej Al-Roub, et al. Int J Mol Sci. 2021 Jul;22(14):7683. PMC8304091, F9
Automatic matches of the figure's words to Homo sapiens gene names (unchecked): CCL2, MAP2K7, MAP2K1, MAP2K2, MAPK1, MAPK3, MAPK11, MAPK12, MAPK13, MAPK14, MAPK8, MAPK9, MAPK10, EPHB2, ACSL1, ACSL3, ACSL4, ACSL5, ACSL6, FOS, FOSB, JUN, JUNB, JUND, NFKB1, TNF

Caption: Schematic illustration of signaling pathway underlying the cooperative relationship between acetate and TNF-α for MCP-1 production.
